Caption: Schematic representation of the optimized CRISPR/Cas9 strategy for gene mutation, knockout, and enhanced knock-in efficiency. This figure depicts the process by which the CRISPR-Cas9 system introduces targeted genetic modifications. The Cas9 nuclease, guided by a single-guide RNA (sgRNA), generates a double-stranded break (DSB) at a specific genomic locus. Following cleavage, the cell activates one of two primary endogenous DNA repair pathways: non-homologous end joining (NHEJ) or homology-directed repair (HDR), resulting in different gene editing outcomes. NHEJ directly ligates the broken DNA ends without a template, often resulting in small insertions or deletions or in combination (indels) that can disrupt gene function. Dual gRNA-mediated knockout generates mRNA-deficient alleles, thereby effectively preventing transcriptional adaptation (TA) in knockout models (right). In contrast, HDR utilizes an exogenously supplied donor DNA template with homology arms flanking the break site to introduce precise sequence changes. 5′ modification of donor templates with amino (AmC6/12) or biotin linkers enhances template stability and increases the efficiency of targeted integration. This pathway facilitates precise gene correction, targeted mutagenesis, and transgene insertion. TA: transcriptional adaptation
Paper: Expanding the CRISPR/Cas toolkit: applications in proteomics and theranostics. Ashwini Punde, et al. Front Bioeng Biotechnol. 2025 Nov 27;13(NA). PMC12695753, F1
Pathway figure: Optimized CRISPR/Cas9 strategy for gene mutation, knockout, and enhanced knock-in efficiency
